MIR106A (microRNA 106a)
Signalling relations curated in SPIKE. Organism: Homo sapiens.

Member of: mir-17 (family)
Upstream: RUNX1 inhibits (-) MIR106A by transcription regulation [Fontana 2007, PMID 17589498]
Downstream: MIR106A inhibits (-) PAK5. Luciferase activity assay [Li 2009, PMID 19782699]
Downstream: MIR106A inhibits (-) RB1. activity assay [Volinia 2006, PMID 16461460]
Downstream: MIR106A inhibits (-) APP. quantitative RT-PCR [Patel 2008, PMID 18684319]
Downstream: MIR106A inhibits (-) CDKN1A by mrna stability [Wan 2011, PMID 21741842] [Braun 2008, PMID 19074875]
Downstream: MIR106A inhibits (-) RUNX1 [Fontana 2007, PMID 17589498]